One subsystem of iJN746, a genome-scale metabolic model of Pseudomonas putida KT2440: 36 reactions and 12 genes.

1. 3-hydroxyacyl-CoA dehydratase (3-hydroxybutanoyl-CoA), EC 4.2.1.150, 4.2.1.17, 4.2.1.55
   (S)-3-Hydroxybutanoyl-CoA ⇌ Crotonoyl-CoA + H2O  (cytosol)
   Genes: fadB1x [PP_2217] or fadB [PP_2136]
   Rhea 26559, 26558; KEGG R03026; MetaNetX MNXR97883

2. Acyl-CoA dehydrogenase (butanoyl-CoA), EC 1.3.99.3, 1.3.8.1, 1.3.99.-, 1.3.3.6, 1.3.8.7
   Butanoyl-CoA + FAD ⇌ Crotonoyl-CoA + FADH2  (cytosol)
   Genes: fadE [PP_1893] or PP_2216
   Rhea 24006, 30733; KEGG R01175; MetaNetX MNXR95302

3. 3-hydroxyacyl-CoA dehydratase (3-hydroxyhexanoyl-CoA), EC 4.2.1.17, 4.2.1.74
   (S)-3-Hydroxyhexanoyl-CoA ⇌ H2O + Trans-Hex-2-enoyl-CoA  (cytosol)
   Genes: fadB1x [PP_2217] or fadB [PP_2136]
   Rhea 30548, 30547; KEGG R04749; MetaNetX MNXR97886

4. Acyl-CoA dehydrogenase (hexanoyl-CoA), EC 1.3.99.3
   FAD + Hexanoyl-CoA (n-C6:0CoA) ⇌ FADH2 + Trans-Hex-2-enoyl-CoA  (cytosol)
   Genes: PP_2216 or fadE [PP_1893]
   MetaNetX MNXR95303

5. 3-hydroxyacyl-CoA dehydratase (3-hydroxyoctanoyl-CoA), EC 4.2.1.17, 4.2.1.74
   (S)-3-Hydroxyoctanoyl-CoA ⇌ H2O + Trans-Oct-2-enoyl-CoA  (cytosol)
   Genes: fadB [PP_2136] or fadB1x [PP_2217]
   Rhea 31202, 31200; KEGG R04746; MetaNetX MNXR97888

6. Acyl-CoA dehydrogenase (octanoyl-CoA), EC 1.3.99.3, 1.3.99.-, 1.3.3.6, 1.3.8.8, 1.3.8.7
   FAD + Octanoyl-CoA (n-C8:0CoA) ⇌ FADH2 + Trans-Oct-2-enoyl-CoA  (cytosol)
   Genes: fadE [PP_1893]
   Rhea 48182, 30945; KEGG R03777; MetaNetX MNXR95304

7. 3-hydroxyacyl-CoA dehydratase (3-hydroxydecanoyl-CoA), EC 4.2.1.17, 4.2.1.74
   (S)-3-Hydroxydecanoyl-CoA ⇌ Trans-Dec-2-enoyl-CoA + H2O  (cytosol)
   Genes: fadB [PP_2136] or fadB1x [PP_2217]
   Rhea 31193, 31191; KEGG R04744; MetaNetX MNXR97889

8. Acyl-CoA dehydrogenase (decanoyl-CoA), EC 1.3.99.3
   Decanoyl-CoA (n-C10:0CoA) + FAD ⇌ Trans-Dec-2-enoyl-CoA + FADH2  (cytosol)
   Genes: fadE [PP_1893]
   MetaNetX MNXR95298

9. 3-hydroxyacyl-CoA dehydratase (3-hydroxydodecanoyl-CoA), EC 4.2.1.17, 4.2.1.74
   (S)-3-Hydroxydodecanoyl-CoA ⇌ Trans-Dodec-2-enoyl-CoA + H2O  (cytosol)
   Genes: fadB1x [PP_2217] or fadB [PP_2136]
   Rhea 31078, 31075; KEGG R04170; MetaNetX MNXR97890

10. Acyl-CoA dehydrogenase (dodecanoyl-CoA), EC 1.3.99.3, 1.3.99.-, 1.3.3.6, 1.3.8.8, 1.3.8.7
   Dodecanoyl-CoA (n-C12:0CoA) + FAD ⇌ Trans-Dodec-2-enoyl-CoA + FADH2  (cytosol)
   Genes: fadE [PP_1893]
   Rhea 47298, 47296; KEGG R03857; MetaNetX MNXR95299

11. 3-hydroxyacyl-CoA dehydratase (3-hydroxytetradecanoyl-CoA), EC 4.2.1.17, 4.2.1.74
   (S)-3-Hydroxytetradecanoyl-CoA ⇌ H2O + Trans-Tetradec-2-enoyl-CoA  (cytosol)
   Genes: fadB1x [PP_2217] or fadB [PP_2136]
   Rhea 31173, 31171; KEGG R04740; MetaNetX MNXR97891

12. Acyl-CoA dehydrogenase (tetradecanoyl-CoA), EC 1.3.99.3, 1.3.8.9, 1.3.99.-, 1.3.3.6, 1.3.8.8, 1.3.8.7
   FAD + Tetradecanoyl-CoA (n-C14:0CoA) ⇌ FADH2 + Trans-Tetradec-2-enoyl-CoA  (cytosol)
   Genes: fadE [PP_1893]
   Rhea 28361, 28358; KEGG R03990; MetaNetX MNXR95300

13. 3-hydroxyacyl-CoA dehydratase (3-hydroxyhexadecanoyl-CoA), EC 4.2.1.17, 4.2.1.74
   (S)-3-Hydroxyhexadecanoyl-CoA ⇌ H2O + Trans-Hexadec-2-enoyl-CoA  (cytosol)
   Genes: fadB1x [PP_2217] or fadB [PP_2136]
   Rhea 31163, 31166; KEGG R04738; MetaNetX MNXR97892

14. Acyl-CoA dehydrogenase (hexadecanoyl-CoA), EC 1.3.99.3, 1.3.8.9, 1.3.99.-, 1.3.3.6, 1.3.8.8, 1.3.8.7
   FAD + Palmitoyl-CoA (n-C16:0CoA) ⇌ FADH2 + Trans-Hexadec-2-enoyl-CoA  (cytosol)
   Genes: fadE [PP_1893]
   Rhea 43449, 30748; KEGG R01279; MetaNetX MNXR95301

15. 3-hydroxyacyl-CoA dehydrogenase (acetoacetyl-CoA), EC 1.1.1.35
   (S)-3-Hydroxybutanoyl-CoA + NAD+ → Acetoacetyl-CoA + H+ + NADH  (cytosol)
   Genes: fadB [PP_2136] or fadB2x [PP_2214]
   Rhea 30801, 30802; KEGG R01975; MetaNetX MNXR100541

16. Acetyl-CoA C-acetyltransferase, EC 2.3.1.9
   2 Acetyl-CoA ⇌ Acetoacetyl-CoA + CoA  (cytosol)
   Genes: atoB [PP_2051]
   Rhea 21038, 21037; KEGG R00238; MetaNetX MNXR95194

17. 3-ketoacyl-CoA thiolase, EC 2.3.1.9
   Acetoacetyl-CoA + CoA → 2 Acetyl-CoA  (cytosol)
   Genes: fadA [PP_2137] or fadAx [PP_2215]
   Rhea 21038, 21037; KEGG R00238; MetaNetX MNXR95194

18. 3-hydroxyacyl-CoA dehydrogenase (3-oxohexanoyl-CoA), EC 1.1.1.35, 1.1.1.211
   (S)-3-Hydroxyhexanoyl-CoA + NAD+ → 3-Oxohexanoyl-CoA + H+ + NADH  (cytosol)
   Genes: fadB [PP_2136] or fadB2x [PP_2214]
   Rhea 31145, 31144; KEGG R04748; MetaNetX MNXR100543

19. 3-ketoacyl-CoA thiolase
   3-Oxohexanoyl-CoA + CoA → Acetyl-CoA + Butanoyl-CoA  (cytosol)
   Genes: fadA [PP_2137] or fadAx [PP_2215]

20. 3-hydroxyacyl-CoA dehydrogenase (3-oxooctanoyl-CoA), EC 1.1.1.35, 1.1.1.211
   (S)-3-Hydroxyoctanoyl-CoA + NAD+ → 3-Oxooctanoyl-CoA + H+ + NADH  (cytosol)
   Genes: fadB [PP_2136] or fadB2x [PP_2214]
   Rhea 31196, 31198; KEGG R04745; MetaNetX MNXR100544

21. 3-ketoacyl-CoA thiolase
   3-Oxooctanoyl-CoA + CoA → Acetyl-CoA + Hexanoyl-CoA (n-C6:0CoA)  (cytosol)
   Genes: fadA [PP_2137]

22. 3-hydroxyacyl-CoA dehydrogenase (3-oxodecanoyl-CoA), EC 1.1.1.35, 1.1.1.211
   (S)-3-Hydroxydecanoyl-CoA + NAD+ → 3-Oxodecanoyl-CoA + H+ + NADH  (cytosol)
   Genes: fadB [PP_2136] or fadB2x [PP_2214]
   Rhea 31190, 31187; KEGG R04743; MetaNetX MNXR100545

23. 3-ketoacyl-CoA thiolase
   3-Oxodecanoyl-CoA + CoA → Acetyl-CoA + Octanoyl-CoA (n-C8:0CoA)  (cytosol)
   Genes: fadA [PP_2137]

24. 3-hydroxyacyl-CoA dehydrogenase (3-oxododecanoyl-CoA), EC 1.1.1.35, 1.1.1.211
   (S)-3-Hydroxydodecanoyl-CoA + NAD+ → 3-Oxododecanoyl-CoA + H+ + NADH  (cytosol)
   Genes: fadB [PP_2136] or fadB2x [PP_2214]
   Rhea 31182, 31181; KEGG R04741; MetaNetX MNXR100546

25. 3-ketoacyl-CoA thiolase
   3-Oxododecanoyl-CoA + CoA → Acetyl-CoA + Decanoyl-CoA (n-C10:0CoA)  (cytosol)
   Genes: fadA [PP_2137]

26. 3-hydroxyacyl-CoA dehydrogenase (3-oxotetradecanoyl-CoA), EC 1.1.1.35, 1.1.1.211
   (S)-3-Hydroxytetradecanoyl-CoA + NAD+ → 3-Oxotetradecanoyl-CoA + H+ + NADH  (cytosol)
   Genes: fadB [PP_2136] or fadB2x [PP_2214]
   Rhea 31169, 31167; KEGG R04739; MetaNetX MNXR100547

27. 3-ketoacyl-CoA thiolase
   3-Oxotetradecanoyl-CoA + CoA → Acetyl-CoA + Dodecanoyl-CoA (n-C12:0CoA)  (cytosol)
   Genes: fadA [PP_2137]

28. 3-hydroxyacyl-CoA dehydrogenase (3-oxohexadecanoyl-CoA), EC 1.1.1.35, 1.1.1.211
   (S)-3-Hydroxyhexadecanoyl-CoA + NAD+ → 3-Oxohexadecanoyl-CoA + H+ + NADH  (cytosol)
   Genes: fadB2x [PP_2214] or fadB [PP_2136]
   Rhea 31161, 31160; KEGG R04737; MetaNetX MNXR100548

29. 3-ketoacyl-CoA thiolase
   3-Oxohexadecanoyl-CoA + CoA → Acetyl-CoA + Tetradecanoyl-CoA (n-C14:0CoA)  (cytosol)
   Genes: fadA [PP_2137]

30. Fatty-acid-CoA ligase (decanoate transport via vectoral Co-A coupling)
   ATP [cytosol] + CoA [cytosol] + Decanoate (n-C10:0) [periplasm] + H+ [periplasm] → AMP [cytosol] + Decanoyl-CoA (n-C10:0CoA) [cytosol] + H+ [cytosol] + Diphosphate [cytosol]
   Genes: (fadD [PP_4549] or fadDx [PP_2213]) or fadD2 [PP_4550]
   MetaNetX MNXR99142

31. Fatty-acid-CoA ligase (dodecanoate transport via vectoral Co-A coupling)
   ATP [cytosol] + CoA [cytosol] + Dodecanoate (n-C12:0) [periplasm] + H+ [periplasm] → AMP [cytosol] + Dodecanoyl-CoA (n-C12:0CoA) [cytosol] + H+ [cytosol] + Diphosphate [cytosol]
   Genes: fadD2 [PP_4550] or (fadDx [PP_2213] or fadD [PP_4549])
   MetaNetX MNXR99144

32. Fatty-acid-CoA ligase (tetradecanoate transport via vectoral Co-A coupling)
   ATP [cytosol] + CoA [cytosol] + H+ [periplasm] + Tetradecanoate (n-C14:0) [periplasm] → AMP [cytosol] + H+ [cytosol] + Diphosphate [cytosol] + Tetradecanoyl-CoA (n-C14:0CoA) [cytosol]
   Genes: fadD2 [PP_4550] or (fadDx [PP_2213] or fadD [PP_4549])
   MetaNetX MNXR99147

33. Fatty-acid-CoA ligase (hexadecanoate transport via vectoral Co-A coupling)
   ATP [cytosol] + CoA [cytosol] + H+ [periplasm] + Hexadecanoate (n-C16:0) [periplasm] → AMP [cytosol] + H+ [cytosol] + Palmitoyl-CoA (n-C16:0CoA) [cytosol] + Diphosphate [cytosol]
   Genes: fadD2 [PP_4550] or (fadDx [PP_2213] or fadD [PP_4549])
   Rhea 51716, 51719; MetaNetX MNXR99155

34. Fatty-acid-CoA ligase (hexanoate transport via vectoral Co-A coupling)
   ATP [cytosol] + CoA [cytosol] + H+ [periplasm] + Hexanoate (n-C6:0) [periplasm] → AMP [cytosol] + H+ [cytosol] + Hexanoyl-CoA (n-C6:0CoA) [cytosol] + Diphosphate [cytosol]
   Genes: fadD2 [PP_4550] or (fadDx [PP_2213] or fadD [PP_4549])
   MetaNetX MNXR99204

35. Fatty-acid-CoA ligase (octanoate transport via vectoral Co-A coupling)
   ATP [cytosol] + CoA [cytosol] + H+ [periplasm] + Octanoate (n-C8:0) [periplasm] → AMP [cytosol] + H+ [cytosol] + Octanoyl-CoA (n-C8:0CoA) [cytosol] + Diphosphate [cytosol]
   Genes: fadD2 [PP_4550] or (fadDx [PP_2213] or fadD [PP_4549])
   Rhea 51824, 51825; MetaNetX MNXR99206

36. RNADRr, EC 1.18.1.4, 1.18.1.1
   NADH + Oxidized rubredoxin ⇌ H+ + NAD+ + Reduced rubredoxin  (cytosol)
   Genes: rubB [PP_5314]
   MetaNetX MNXR104058

Genes: atoB, fadE, PP_2216, fadB1x, fadB, fadB2x, fadA, fadAx, fadD, fadDx, fadD2, rubB

Subsystem: Fatty Acid Metabolism